Selective serotonin reuptake inhibitors and inflammatory bowel disease; Beneficial or malpractice
Selective serotonin reuptake inhibitors and inflammatory bowel disease; Beneficial or malpractice. Mohammad Reza Hatamnejad, et al. Front Immunol. 2022;13:980189. PMC9583131, F3

The dual demeanor of Serotonin. (A) Anti-Inflammatory: The gut microbiota enter the Trp into Ahr and Kyn pathways and the 5-HT synthesis process. Initially, SSRIs inhibit 5-HT reabsorption in platelets and myenteric nerves and boost mucosal serotonin content, initiating anti-inflammatory mechanisms. Proliferation and resistance to ROS arise in the epithelium via the 5-HT4 receptor. 5-HT reduces TNF-α production by monocytes and macrophages (1) directly through their 5-HT4 and 5-HT7 receptors and (2) indirectly via the 5-HT4 receptor on the myenteric nerve, which is accompanied by releasing Ach that eventually comes up with IL-1ß, IL-6, and TNF-α decrement. Similar changes in TNF-α fabrication occur via B-cell, T-cell, and NK cell 5-HT2 receptors. Additionally, 5-HT7 on the DC turns down the IL-6 and IL-1ß and elevates IL-10. (B) Pro-inflammatory: Over time, SSRI dosage augmentation affects, directly and indirectly, the gut microbiota composition, and disrupts Ahr and Kyn pathways. Pathogens’ toxins pass the leaky epithelium created by dysbiosis and stimulate the gut toward inflammation. Moreover, the inhibition of 5-HT reabsorption is amplified, resulting in much more serotonin levels. This primes pro-inflammatory mechanisms, which are known as the endocrine-immune axis. Macrophage phagocytosis is reinforced, and through the 5-HT2 receptor, they release IL-2 that activates T-cells. In addition, by acting on DC, 5-HT activates T-cells and increases IL-17, IL-12, and IFN-γ via the NF-κB pathway. Monocyte 5-HT1A receptor provocation reduces the inhibitory effect on NK-Cell to increase IFN-γ production. On the other hand, the impacts on 5-HT3, 5-HT4, and 5-HT7 monocyte receptors increase IL-6, IL-8, and INF-1ß. Also, B-Cell proliferates and activates through 5-HT1A receptor instigation. The serotonin amount can boost neutrophil, basophil, and mast cell chemo-toxicity. This process is turned into a destructive cycle since increased T-cells (CD4+ types) initiate the immune-endocrine axis (EC cells proliferation and boosting the serotonin content). Eventually, the destructive cycle exacerbates the inflammation.

Text mining of the figure suggests these Homo sapiens genes: IL16, AHR, IL1B, CD4
